Pathway figure: F igure  3.—
Paper: X-Linked Variation in Immune Response in Drosophila melanogaster. Erin M. Hill-Burns, et al. Genetics. 2009 Dec;183(4):1477-1491. PMC2787433, F3
Text mining of the figure suggests these Drosophila melanogaster genes: GNBP3, PGRP-SA, PGRP-SD, GNBP1, upd3, upd2, PGRP-LE, PGRP-LC, imd, dome, ben, Dsor1, Ptp61F, ref(2)P, Dredd, ti, Dif, hep

Caption: Genes in Drosophila immune-related pathways. Those in black are X-linked genes included in this study, and those outlined in black are X-linked, but were not genotyped here. Pathway genes and interactions are included on the basis of information in previous studies (; ; ; ; ; ).
